Curated chemical-gene interactions, Comparative Toxicogenomics Database
Organism: Gallus gallus

Effects on cell and tissue processes:
- [(3R)-((2,3-dihydro-5-methyl-3-((4-morpholinyl)methyl)pyrrolo-(1,2,3-de)-1,4-benzoxazin-6-yl)(1-naphthalenyl))methanone affects superoxide anion generation] which results in increased abundance of the compound, in Embryo, Nonmammalian, Retina, Cells, Cultured, Mitochondria (PMID 30838518)
- [Hydrogen Peroxide affects superoxide anion generation] which results in increased abundance of the compound, in Embryo, Nonmammalian, Retina, Cells, Cultured, Mitochondria (PMID 30838518)

Compound: Superoxides (MeSH D013481)
